Reaction: 258 UTP (MNXM1101474) + 239 GTP (MNXM1103553) + 259 CTP (MNXM1103718) + 254 dATP (MNXM286) + 246 dGTP (MNXM344) + 268 dCTP (MNXM360) + 259 dTTP (MNXM394) + 246 ATP (MNXM3) = 1000 Nucleic_acids (MNXM588200)
Not balanced or not checked.
Compounds:
- UTP (MNXM1101474; chebi:46398), C9H11N2O15P3, charge -4, SMILES O=C1C=CN([C@@H]2O[C@H](COP(=O)([O-])OP(=O)([O-])OP(=O)([O-])[O-])[C@@H](O)[C@H]2O)C(=O)N1
- GTP (MNXM1103553; chebi:37565), C10H12N5O14P3, charge -4, SMILES NC1=NC2=C(N=CN2[C@@H]2O[C@H](COP(=O)([O-])OP(=O)([O-])OP(=O)([O-])[O-])[C@@H](O)[C@H]2O)C(=O)N1
- CTP (MNXM1103718; chebi:37563), C9H12N3O14P3, charge -4, SMILES NC1=NC(=O)N([C@@H]2O[C@H](COP(=O)([O-])OP(=O)([O-])OP(=O)([O-])[O-])[C@@H](O)[C@H]2O)C=C1
- dATP (MNXM286; chebi:61404), C10H12N5O12P3, charge -4, SMILES NC1=NC=NC2=C1N=CN2[C@H]1C[C@H](O)[C@@H](COP(=O)([O-])OP(=O)([O-])OP(=O)([O-])[O-])O1
- dGTP (MNXM344; chebi:61429), C10H12N5O13P3, charge -4, SMILES NC1=NC2=C(N=CN2[C@H]2C[C@H](O)[C@@H](COP(=O)([O-])OP(=O)([O-])OP(=O)([O-])[O-])O2)C(=O)N1
- dCTP (MNXM360; chebi:61481), C9H12N3O13P3, charge -4, SMILES NC1=NC(=O)N([C@H]2C[C@H](O)[C@@H](COP(=O)([O-])OP(=O)([O-])OP(=O)([O-])[O-])O2)C=C1
- dTTP (MNXM394; chebi:37568), C10H13N2O14P3, charge -4, SMILES CC1=CN([C@H]2C[C@H](O)[C@@H](COP(=O)([O-])OP(=O)([O-])OP(=O)([O-])[O-])O2)C(=O)NC1=O
- ATP (MNXM3; chebi:30616), C10H12N5O13P3, charge -4, SMILES NC1=NC=NC2=C1N=CN2[C@@H]1O[C@H](COP(=O)([O-])OP(=O)([O-])OP(=O)([O-])[O-])[C@@H](O)[C@H]1O
- Nucleic_acids (MNXM588200; seedM:cpd29873)

The same reaction in each source database:
- ModelSEED: 0.246 ATP + 0.239 GTP + 0.259 CTP + 0.258 UTP + 0.254 dATP + 0.246 dGTP + 0.268 dCTP + 0.259 TTP = Nucleic_acids

Names: R_Nucleic_acid_synthesis_c

Source identifiers: ModelSEED rxn31599
MetaNetX MNXR179916
